Involvement of bile acids and their receptors in diverse diseases
Differential roles of individual bile acid in physiology and disease. Mingjie Fan, et al. Pharmacol Res. 2025 Aug;218(NA). PMC13135775, F1

Involvement of bile acids and their receptors in diverse diseases. BAs exert pleiotropic effects by activating or inhibiting their receptors, including FXR, TGR5, PPAR, VDR, PXR, and S1PR2. These pathways modulate diverse diseases, such as metabolic disorders (e.g., obesity, diabetes, MAFLD), inflammatory conditions (e.g., MASH, colitis, osteoarthritis), and cancers (e.g., HCC, CRC, CCA, GBC, pancreatic cancer, and breast cancer). BAs also contribute to cardiovascular diseases (e.g., atherothrombosis, cardiomyopathy, hypertension) and aging-related neurodegenerative disorders (e.g., Alzheimer’s disease, Parkinson’s disease, depressive-like behavior). Emerging evidence further implicates BAs in reproductive system pathologies (e.g., PCOS and pregnancy). Abbreviations: FXR, farnesoid X receptor; TGR5, Takeda G protein-coupled receptor 5; PPAR, peroxisome proliferator-activated receptor; VDR, vitamin D receptor; PXR, pregnane X receptor; S1PR2, sphingosine-1-phosphate receptor 2; MAFLD, metabolic dysfunction- associated fatty liver disease; MASH, metabolic dysfunction-associated steatohepatitis; HCC, hepatocellular carcinoma; CRC, colorectal cancer; CCA, cholangiocarcinoma; GBC, gallbladder cancer
